7,8-Dihydro-7,8-dihydroxybenzo(a)pyrene 9,10-oxide
Cricetulus griseus, Comparative Toxicogenomics Database, MeSH D015123

7,8-Dihydro-7,8-dihydroxybenzo(a)pyrene 9,10-oxide results in increased phosphorylation of protein:
- H2AX (PMID 24743697)
